EC 1.14.13.49: (S)-limonene 7-monooxygenase (BRENDA)
Synonyms: (-)-limonene 7-monooxygenase, (-)-limonene hydroxylase, (-)-limonene,NADPH:oxygen oxidoreductase (7-hydroxylating, (-)-limonene-7-hydroxylase, More, oxygenase, (-)-limonene mono-